iYali: Selenocompound metabolism
Organism: Yarrowia lipolytica
9 reactions and 9 genes.

1. methionyl-tRNA synthetase (y000730), EC 6.1.1.10
   ATP + L-methionine + tRNA(Met), mitchondrial → AMP + diphosphate + Met-tRNA(Met)  (mitochondrion)
   Genes: YALI0D03619g
   Evidence: PMID 2645139
   KEGG R03659
   Note: Reaction included due to orthology and bidirectional BLAST with S. cerevisiae gene, added by getModelFromHomology

2. thioredoxin reductase (NADPH) (y001038), EC 1.8.1.9
   H+ + NADPH + TRX1 disulphide → NADP(+) + TRX1  (cytoplasm)
   Genes: YALI0D27126g and YALI0E19448g
   KEGG R02016
   Note: Reaction included due to orthology and bidirectional BLAST with S. cerevisiae gene, added by getModelFromHomology, manual curated grRules

3. thioredoxin reductase (NADPH) (y001039), EC 1.8.1.7, 1.8.1.9
   H+ + NADPH + TRX1 disulphide → NADP(+) + TRX1  (mitochondrion)
   Genes: (YALI0F01496g and YALI0D27126g) or (YALI0F01496g and YALI0E18029g)
   Evidence: PMID 15701801
   KEGG R02016
   Note: Reaction included due to orthology and bidirectional BLAST with S. cerevisiae gene, added by getModelFromHomology, manual curated grRules

4. 5-methyltetrahydropteroyltriglutamate-homocysteine S-methyltransferase (y000085), EC 2.1.1.14
   5-methyltetrahydropteroyltri-L-glutamic acid + L-homocysteine → L-methionine + tetrahydropteroyltri-L-glutamic acid  (cytoplasm)
   Genes: YALI0E12683g
   Evidence: PMID 3542720
   KEGG R04405
   Note: Reaction included due to orthology and bidirectional BLAST with S. cerevisiae gene, added by getModelFromHomology

5. methionyl-tRNA synthetase (y000729), EC 6.1.1.10
   ATP + L-methionine + tRNA(Met) → AMP + diphosphate + Met-tRNA(Met)  (cytoplasm)
   Genes: YALI0F29843g
   Evidence: PMID 6304034
   KEGG R03659
   Note: Reaction included due to orthology and bidirectional BLAST with S. cerevisiae gene, added by getModelFromHomology

6. cystathionine b-lyase (y000308), EC 4.4.1.8
   H2O + L-cystathionine → ammonium + L-homocysteine + pyruvate  (cytoplasm)
   Genes: YALI0D00605g
   Evidence: PMID 10922376
   Note: Reaction included due to orthology and bidirectional BLAST with S. cerevisiae gene, added by getModelFromHomology

7. methionine synthase (y000727), EC 2.1.1.14
   5-methyltetrahydrofolate + L-homocysteine → H+ + L-methionine + THF  (cytoplasm)
   Genes: YALI0E12683g
   Evidence: PMID 16083849
   KEGG R00946
   Note: Reaction included due to orthology and bidirectional BLAST with S. cerevisiae gene, added by getModelFromHomology

8. cystathionine g-lyase (y000310), EC 4.4.1.1
   H2O + L-cystathionine → 2-oxobutanoate + ammonium + L-cysteine  (cytoplasm)
   Genes: YALI0D00605g or YALI0F05874g
   Evidence: PMID 1577698

9. O-succinylhomoserine lyase (L-cysteine) (y000815), EC 4.4.1.1
   L-cysteine + O-succinyl-L-homoserine ⇌ H+ + L-cystathionine + succinate  (cytoplasm)
   Genes: YALI0D00605g or YALI0F05874g
   Evidence: PMID 8511969
   KEGG R03260